EC 2.4.2.62: xylosyl alpha-1,3-xylosyltransferase (BRENDA)
Reaction: UDP-alpha-D-xylose + [protein with EGF-like domain]-3-O-[alpha-D-xylosyl-(1->3)-beta-D-glucosyl]-L-serine = UDP + [protein with EGF-like domain]-3-O-[alpha-D-xylosyl-(1->3)-alpha-D-xylosyl-(1->3)-beta-D-glucosyl]-L-serine
Class: Transferases > Glycosyltransferases > Pentosyltransferases
Synonyms: C3ORF21, UDP-xylose:alpha-xyloside alpha1,3-xylosyltransferase, XXYLT1, xyloside alpha-1,3-xylosyltransferase, xyloside alpha1-3 xylosyltransferase, xyloside xylosyltransferase 1

Protein in Homo sapiens: studied in [Minamida 1996]; XXYLT1 (Q8NBI6) [Sethi 2012]
Natural substrates and products in Homo sapiens: the enzyme participates in the biosynthesis of the Glc-O-Ser-type sugar chains [Minamida 1996]; UDP-alpha-D-xylose + [protein with EGF-like domain]-3-O-[alpha-D-xylosyl-(1->3)-beta-D-glucosyl]-L-serine -> UDP + [protein with EGF-like domain]-3-O-[alpha-D-xylosyl-(1->3)-alpha-D-xylosyl-(1->3)-beta-D-glucosyl]-L-serine [Sethi 2012]
Substrates and products in Homo sapiens: UDP-D-xylose + N-pyridin-2-yl-3-O-alpha-D-xylopyranosyl-beta-D-glucopyranosylamine -> UDP + alpha-D-xylopyranosyl-(1-3)-alpha-D-xylopyranosyl-(1-3)-N-pyridin-2-yl-beta-D-glucopyranosylamine (the structure of the transfer product isolated is confirmed by Smith degradation, mass spectrometry, and a- and y9-xylosidase digestions) [Minamida 1996]; the enzyme cannot act on a synthetic acceptor containing an alpha-linked xylose alone and has no activity with 4-nitrophenyl-alpha-D-xylose and Xyl-O-[protein with EGF-like domain] [Sethi 2012]; UDP-alpha-D-xylose + Xyl-Glc-O-[protein with EGF-like domain 16] -> ? [Sethi 2012]; UDP-alpha-D-xylose + Xylalpha(1->3)Xylalpha(1->3)Glcbeta-O-(CH2)3NHCOC7H15 -> ? [Sethi 2012]
Metals and ions in Homo sapiens: Mg2+ (restores activity after inhibition by EDTA) [Minamida 1996]; Mn2+ (restores activity after inhibition by EDTA) [Minamida 1996]; Mn2+ (10 mM used in assay conditions) [Sethi 2012]
Inhibitors (-) in Homo sapiens: EDTA (activity is restored by addition of Mn2+ and Mg2) [Minamida 1996]
KM in Homo sapiens: 0.28 mM for UDP-D-xylose (pH 7.2, 37°C) [Minamida 1996]; 52 mM for N-pyridin-2-yl-3-O-alpha-D-xylopyranosyl-beta-D-glucopyranosylamine (pH 7.2, 37°C) [Minamida 1996]
Localisation in Homo sapiens: endoplasmic reticulum [Sethi 2012]
Source tissue in Homo sapiens: Hep-G2 cell [Minamida 1996]
Molecular weight in Homo sapiens: 230000 Da (gel filtration) [Minamida 1996]
Cloning in Homo sapiens: expressed in Sf9 insect cells [Sethi 2012]
Purification in Homo sapiens: IgG-Sepharose-6 column chromatography and Superdex S200 gel filtration [Sethi 2012]
Names used in Homo sapiens: C3ORF21 [Sethi 2012]; UDP-xylose:alpha-xyloside alpha1,3-xylosyltransferase [Sethi 2012]; XXYLT1 [Sethi 2012]; xyloside xylosyltransferase 1 [Sethi 2012]

Protein in Mus musculus: Xxylt1 (Q3U4G3) [Yan 2020, Yu 2015]
Natural substrates and products in Mus musculus: UDP-alpha-D-xylose + [protein with EGF-like domain]-3-O-[alpha-D-xylosyl-(1->3)-beta-D-glucosyl]-L-serine -> UDP + [protein with EGF-like domain]-3-O-[alpha-D-xylosyl-(1->3)-alpha-D-xylosyl-(1->3)-beta-D-glucosyl]-L-serine [Yan 2020, Yu 2015]
Metals and ions in Mus musculus: Mn2+ (required for activity) [Yu 2015]
Function in Mus musculus: metabolism (the enzyme transfers xylose from the donor UDP-alpha-D-xylose to Xyl-Glc disaccharide-modified EGF repeats from Notch1, Notch2 or human factor IX) [Yu 2015]
Localisation in Mus musculus: membrane [Yu 2015]
Variants in Mus musculus: Q330A (inactive) [Yan 2020]
Crystal structure in Mus musculus: in complex with acceptor Xyl-Glc-[EGF], hanging drop vapor diffusion method, using 0.2 M Li2SO4, 0.1 M Bis-Tris, pH 6.5, and 21% (w/v) PEG3350 [Yu 2015]
Cloning in Mus musculus: expressed in HEK-293T cells [Yu 2015]
Purification in Mus musculus: Ni-NTA column chromatography and Superdex S200 gel filtration [Yu 2015]
Names used in Mus musculus: XXYLT1 [Yan 2020, Yu 2015]; xyloside alpha-1,3-xylosyltransferase [Yan 2020]; xyloside alpha1-3 xylosyltransferase [Yu 2015]

References:
[Minamida 1996] Minamida, S.; Aoki, K.; Natsuka, S.; Omichi, K.; Fukase, K.; Kusumoto, S.; Hase S. Detection of UDP-D-xylose: alpha-D-xyloside alpha 1-->3xylosyltransferase activity in human hepatoma cell line HepG2 (1996), J. Biochem., 120, 1002-1006.
[Sethi 2012] Sethi, M.; Buettner, F.; Ashikov, A.; Krylov, V.; Takeuchi, H.; Nifantiev, N.; Haltiwanger, R.; Gerardy-Schahn, R.; Bakker, H. Molecular cloning of a xylosyltransferase that transfers the second xylose to O-glucosylated epidermal growth factor repeats of Notch (2012), J. Biol. Chem., 287, 2739-2748 .
[Yan 2020] Yan, L.; Liu, Y. The retaining mechanism of xylose transfer catalyzed by xyloside alpha-1,3-xylosyltransferase (XXYLT1) a quantum mechanics/molecular mechanics study (2020), J. Chem. Inf. Model., 60, 1585-1594 .
[Yu 2015] Yu, H.; Takeuchi, M.; LeBarron, J.; Kantharia, J.; London, E.; Bakker, H.; Haltiwanger, R.; Li, H.; Takeuchi, H. Notch-modifying xylosyltransferase structures support an SNi-like retaining mechanism (2015), Nat. Chem. Biol., 11, 847-854 .